Reaction catalysed:
- 3,5,7-trioxododecanoyl-CoA = olivetolate + CoA + H(+)
Rhea reactions: 3,5,7-trioxododecanoyl-CoA = olivetolate + CoA + H(+) (RHEA:34123)
Pathways recorded on its proteins:
- Secondary metabolite biosynthesis; terpenoid biosynthesis (1)

Swiss-Prot proteins (1 in 1 organisms):
- Cannabis sativa (Hemp) (Marijuana): OAC (I6WU39)

This is EC 4.4.1.26, olivetolic acid cyclase.
Class: Lyases (EC 4.-.-.-) > Carbon-sulfur lyases (EC 4.4.-.-) > Carbon-sulfur lyases (EC 4.4.1.-)
Comments:
- Part of the cannabinoids biosynthetic pathway in the plant Cannabis sativa.
